Glycerol degradation via glycerol kinase pathway in Clostridium perfringens (strain ATCC 13124 / DSM 756 / JCM 1290 / NCIMB 6125 / NCTC 8237 / Type A)

Class: Polyol metabolism

Sub-pathway: sn-glycerol 3-phosphate from glycerol
Step 1 of 1: Glycerol kinase, gene glpK (CPF_2876), UniProt Q0TMA0, EC 2.7.1.30
  glycerol + ATP = sn-glycerol 3-phosphate + ADP + H(+) [RHEA:21644]
  Regulation: Activated by phosphorylation and inhibited by fructose 1,6-bisphosphate (FBP).
  Evidence for the pathway: by sequence model
